Receptor: KCNJ5
Organism: Homo sapiens
Protein name: G protein-activated inward rectifier potassium channel 4

Ligands in cell-cell communication lists:
Sodium: listed by MEBOCOST, MetaLinksDB; metabolite channel; metabolite activation
Ethanol: listed by MetaLinksDB; metabolite inhibition; score 994; metabolite activation
Glyburide: listed by MetaLinksDB; metabolite inhibition; score 816
Leukotriene D4: listed by MEBOCOST; metabolite channel